Benzil reductase IRC24 (IRC24, YIR036C, UniProt P40580); also called Increased recombination centers protein 24

Organism: Saccharomyces cerevisiae S288C
EC: 1.1.1.320
General function: Involved in oxidoreductase activity
Specific function: Reduces benzil stereospecifically to (S)-benzoin. Is probably involved in a pathway contributing to genomic integrity

Metabolites:
benzil; benzoin; NADPH; NADP

Gene Ontology:
Function: binding; oxidoreductase activity; catalytic activity
Process: oxidation reduction; metabolic process

References:
PMID 11796169, PMID 9169870, PMID 17322287, PMID 14562095, PMID 14562106, PMID 17163986, PMID 18085829